# Glucose oxidase (USAN)
KEGG drug D10011

Properties:
- Formula: C5616H8574N1534O1754S28
- Exact mass: 126464.1056
- Mol weight: 126541.26
- Type: Peptide
- Source: Aspergillus niger
- Sequence: SNGIEASLLT DPKDVSGRTV DYIIAGGGLT GLTTAARLTE NPNISVLVIE SGSYESDRGP IIEDLNAYGD IFGSSVDHAY ETVELATNNQ TALIRSGNGL GGSTLVNGGT WTRPHKAQVD SWETVFGNEG WNWDNVAAYS LQAERARAPN AKQIAAGHYF NASCHGVNGT VHAGPRDTGD DYSPIVKALM SAVEDRGVPT KKDFGCGDPH GVSMFPNTLH EDQVRSDAAR EWLLPNYQRP NLQVLTGQYV GKVLLSQNGT TPRAVGVEFG THKGNTHNVY AKHEVLLAAG SAVSPTILEY SGIGMKSILE PLGIDTVVDL PVGLNLQDQT TATVRSRITS AGAGQGQAAW FATFNETFGD YSEKAHELLN TKLEQWAEEA VARGGFHNTT ALLIQYENYR DWIVNHNVAY SELFLDTAGV ASFDVWDLLP FTRGYVHILD KDPYLHHFAY DPQYFLNELD LLGQAAATQL ARNISNSGAM QTYFAGETIP GDNLAYDADL SAWTEYIPYH FRPNYHGVGT CSMMPKMGG VVDNAARVYG VQGLRVIDGS IPPTQMSSHV MTVFYAMALK ISDAILEDYA SMQ (Disulfide bridge: 64-206; Glycosylation site: 89)

Efficacy:
- Antibacterial, Antifungal, Antiviral

Classification:
- Risk category of Japanese OTC drugs > Second-class OTC drugs > Not used for human > Vitro diagnostics listed below > ------  Glucose kit (OTC)

Comment:
- See glucose oxidase [EC:1.1.3.4]
- Treatment or prevention of infections caused by bacteria, fungi or viruses

Cross-references:
- CAS: 9001-37-0
- PubChem: 135626732
